FAS signaling pathway

Organism: multiple species (generic pathway)
Source: PANTHER Pathway P00020

The Fas receptor (CD95) mediates apoptotic signaling intiated by interaction with surface expressed FasL on other cells. The Fas-FasL interaction plays an important role in the immune system, and loss of function mutations in the Fas signaling pathway can result in hyper-proliferation of cells and autoimmunity. Upon Fas-FasL interaction, the apoptotic program is mediated by recruitment of signaling adaptor molecules to the Fas receptor via a death domain. This leads to the activation of a proteolytic cascade of specific proteases termed caspases. The activated caspases cleave a variety of cellular substrates that lead to morphological changes, DNA fragmentation, and ultimately cell death.
Website=http://stke.sciencemag.org/cgi/cm/stkecm;CMP_7966
Website=http://www.biocarta.com/pathfiles/h_fasPathway.asp

Outcomes:
- Gene transcription: activators (+): c-Jun {active}

Steps (the source gives no order; links and order are inferred where one step's product is used by another):

1. Heterodimer association
Reaction: FasL => Complex (FasL/FasL)
Takes place in: cytoplasm
Where:
  FasL: family of Homo sapiens FASLG; Macaca mulatta FASLG; Mus musculus Fasl; Pan troglodytes FASLG; Rattus norvegicus Faslg
  Complex (FasL/FasL) = complex of 4 FasL
  FasL (as a complex) = complex of FasL
Next: step 3

2. Heterodimer association
Reaction: Fas => Complex (Fas/Fas)
Takes place in: cytoplasm
Where:
  Fas: family of Homo sapiens FAS; Macaca mulatta FAS; Mus musculus Fas; Pan troglodytes FAS; Rattus norvegicus Fas
  Complex (Fas/Fas) = complex of 4 Fas
  Fas (as a complex) = complex of Fas
Next: step 3

3. Heterodimer association
Reaction: Complex (FasL/FasL) + Complex (Fas/Fas) => Complex (FasL/FasL/ Fas/Fas)
Takes place in: cytoplasm
Where:
  Complex (FasL/FasL/ Fas/Fas) = complex of 4 Fas, 4 FasL
Next: step 4

4. State transition
Reaction: DAXX + FADD + Complex (FasL/FasL/ Fas/Fas) + FAF1 => Complex (FasL/Fas/ FasL/Fas/ FADD/DAXX/ FAF1)
Takes place in: cytoplasm
Where:
  DAXX: family of Homo sapiens DAXX; Macaca mulatta DAXX; Mus musculus Daxx; Pan troglodytes DAXX; Rattus norvegicus Daxx
  FADD: family of Homo sapiens FADD; Mus musculus Fadd; Pan troglodytes FADD; Rattus norvegicus Fadd
  FAF1: family of Homo sapiens FAF1; Bos taurus FAF1; Danio rerio faf1; Drosophila melanogaster casp; Gallus gallus FAF1; Macaca mulatta FAF1; Monodelphis domestica FAF1; Mus musculus Faf1; Pan troglodytes FAF1; Rattus norvegicus Faf1
  Complex (FasL/Fas/ FasL/Fas/ FADD/DAXX/ FAF1) = complex of FAF1 {active}, 4 Fas, 4 FasL, DAXX {active}, FADD {active}
Next: step 10, step 5, step 12

5. State transition
Reaction: ASK1 + ATP => ASK1 {active} + ADP
Takes place in: cytoplasm
Catalyst: Complex (FasL/Fas/ FasL/Fas/ FADD/DAXX/ FAF1)
Where:
  ASK1: family of Homo sapiens MAP3K5; Anopheles gambiae 1269396; Bos taurus MAP3K5, AKT1; Caenorhabditis elegans akt-1; Danio rerio akt2; Drosophila melanogaster Akt; Macaca mulatta MAP3K5; Mus musculus Map3k5, Akt1; Pan troglodytes AKT2, MAP3K5; Rattus norvegicus Akt1
Next: step 6

6. State transition
Reaction: MKK4 + ATP => MKK4 {active} + ADP
Takes place in: cytoplasm
Catalyst: ASK1 {active}
Where:
  MKK4: family of Homo sapiens MAP2K4; Danio rerio map2k4a; Drosophila melanogaster Mkk4; Macaca mulatta MAP2K4; Mus musculus Map2k4; Pan troglodytes MAP2K4
Next: step 7

7. State transition
Reaction: JNK + ATP => ADP + JNK {active}
Takes place in: cytoplasm
Catalyst: MKK4 {active}
Where:
  JNK: family of Homo sapiens MAPK8, MAPK9, MAPK10; Bos taurus MAPK10; Caenorhabditis briggsae A0AAE9EUM1; Caenorhabditis elegans jnk-1; Canis lupus familiaris MAPK10, MAPK9; Danio rerio mapk8b, mapk10; Drosophila melanogaster bsk; Gallus gallus MAPK10, MAPK9, MAPK8; Macaca mulatta MAPK8, MAPK10; Monodelphis domestica MAPK9; Mus musculus Mapk8, Mapk10, Mapk9; Ornithorhynchus anatinus MAPK9; Pan troglodytes MAPK9, MAPK8; Rattus norvegicus Mapk10, Mapk9
Next: step 8

8. Transport
Reaction: JNK {active} [cytoplasm] => JNK {active} [nucleus]
Next: step 9

9. State transition
Reaction: c-Jun + ATP => c-Jun {active} + ADP
Takes place in: nucleus
Catalyst: JNK {active}
Where:
  c-Jun: family of Homo sapiens JUN; Bos taurus JUN; Gallus gallus JUN; Mus musculus Jun; Rattus norvegicus Jun
Next: Gene transcription

10. Truncation
Reaction: Pro-Caspase8 => ? + Caspase8 {active}
Takes place in: cytoplasm
Catalyst: Complex (FasL/Fas/ FasL/Fas/ FADD/DAXX/ FAF1)
Where:
  Pro-Caspase8: family of Homo sapiens CFLAR, CASP8; Danio rerio casp8; Gallus gallus CASP8; Macaca mulatta CFLAR; Mus musculus Casp8, Cflar; Pan troglodytes CFLAR; Rattus norvegicus Casp8
  Caspase8: family of Homo sapiens CFLAR, CASP8; Danio rerio casp8; Gallus gallus CASP8; Macaca mulatta CFLAR; Mus musculus Casp8, Cflar; Pan troglodytes CFLAR; Rattus norvegicus Casp8
Next: step 15, step 11, step 13

11. Transport
Reaction: Bid [cytoplasm] => Bid {active} [mitochondrion]
Regulated by: Caspase8 {active} [cytoplasm]

12. Truncation
Reaction: Pro-Caspase10 => Caspase10 {active} + ?
Takes place in: cytoplasm
Catalyst: Complex (FasL/Fas/ FasL/Fas/ FADD/DAXX/ FAF1)
Where:
  Pro-Caspase10: family of Homo sapiens CASP10; Pan troglodytes CASP10
  Caspase10: family of Homo sapiens CASP10; Pan troglodytes CASP10
Next: step 13

13. Truncation
Reaction: Pro-Caspase7 => Caspase7 {active} + ?
Takes place in: cytoplasm
Catalyst: Caspase8 {active} | Caspase10 {active}
Where:
  Pro-Caspase7: family of Homo sapiens CASP7; Bos taurus CASP7; Macaca mulatta CASP7; Mus musculus Casp7; Pan troglodytes CASP7; Rattus norvegicus Casp7
  Caspase7: family of Homo sapiens CASP7; Bos taurus CASP7; Macaca mulatta CASP7; Pan troglodytes CASP7; Rattus norvegicus Casp7
Next: step 22

14. Truncation
Reaction: Apaf1 + Pro-Caspase9 => Complex (Caspase9/Apaf1) {active} + ?
Takes place in: cytoplasm
Catalyst: CytochromeC [mitochondrion]
Where:
  Apaf1: any of APAF1
  Pro-Caspase9: family of Homo sapiens CASP9; Macaca mulatta CASP9; Mus musculus Casp9; Pan troglodytes CASP9; Rattus norvegicus Casp9
  Complex (Caspase9/Apaf1) {active} = complex of Apaf1, Caspase9
  Caspase9: family of Homo sapiens CASP9; Macaca mulatta CASP9; Mus musculus Casp9; Pan troglodytes CASP9; Rattus norvegicus Casp9
  CytochromeC: family of Homo sapiens CYC1; Arabidopsis thaliana CYC1-1, CYC1-2; Bos taurus CYC1; Bradyrhizobium diazoefficiens USDA 110 fbcH; Caenorhabditis briggsae A0AAE9J2R9; Caenorhabditis elegans cyc-1; Chlamydomonas reinhardtii CHLRE_15g638500v5; Drosophila melanogaster Cyt-c1L; Leishmania major LMJF_07_0060; Macaca mulatta CYC1; Neurospora crassa OR74A cyt-1; Oryza sativa Japonica Group Os05g0301700, Os01g0935700; Pan troglodytes CYC1; Pseudomonas aeruginosa PAO1 PA4429; Saccharomyces cerevisiae S288C CYT1; Schizosaccharomyces pombe 972h- cyt1; Trypanosoma brucei brucei TREU927 Tb08.26N11.340
Next: step 15

15. Truncation
Reaction: Pro-Caspase3 => Caspase3 {active} + ?
Takes place in: cytoplasm
Catalyst: Complex (Caspase9/Apaf1) {active} | Caspase8 {active}
Where:
  Pro-Caspase3: family of Homo sapiens CASP3; Canis lupus familiaris CASP3; Danio rerio casp3a; Gallus gallus CASP3; Macaca mulatta CASP3; Mus musculus Casp3; Pan troglodytes CASP3; Rattus norvegicus Casp3
  Caspase3: family of Homo sapiens CASP3; Canis lupus familiaris CASP3; Danio rerio casp3a; Gallus gallus CASP3; Macaca mulatta CASP3; Mus musculus Casp3; Rattus norvegicus Casp3
Next: step 16, step 21, step 20, step 22, step 23

16. Dissociation
Reaction: Complex (ICAD/CAD) [mitochondrion] => ICAD [cytoplasm] + CAD [mitochondrion]
Catalyst: Caspase3 {active} [cytoplasm]
Where:
  Complex (ICAD/CAD) = complex of ICAD, CAD
  CAD: family of Homo sapiens DFFB; Danio rerio dffb; Drosophila melanogaster Drep4; Mus musculus Dffb; Pan troglodytes DFFB; Rattus norvegicus Dffb
Next: step 17, step 19

17. Transport
Reaction: CAD [mitochondrion] => CAD {active} [nucleus]
Next: step 18

18. State transition
Reaction: DNA => (degraded)
Takes place in: nucleus
Catalyst: CAD {active}

19. State transition
Reaction: ICAD => (degraded)
Takes place in: cytoplasm

20. Truncation
Reaction: Pro-Caspase6 => ? + Caspase6 {active}
Takes place in: cytoplasm
Catalyst: Caspase3 {active}
Where:
  Pro-Caspase6: family of Homo sapiens CASP6; Drosophila melanogaster Decay; Gallus gallus CASP6; Mus musculus Casp6; Rattus norvegicus Casp6
  Caspase6: family of Drosophila melanogaster Decay; Gallus gallus CASP6; Rattus norvegicus Casp6
Next: step 21, step 22

21. State transition
Reaction: Nuclear Lamin {active} => Nuclear Lamin
Takes place in: nucleus
Catalyst: Caspase6 {active} [cytoplasm] | Caspase3 {active} [cytoplasm]
Where:
  Nuclear Lamin: family of Homo sapiens LMNA, LMNB1, LMNB2; Anopheles gambiae AGAP011938; Bos taurus LMNB1, LMNA; Caenorhabditis briggsae A0AAE9E6F8; Caenorhabditis elegans lmn-1; Danio rerio lmnb1, lmna, lmnl3, lmnb2; Drosophila melanogaster Lam, LamC; Gallus gallus LMNB1, LMNB2; Macaca mulatta LMNA, LMNB1; Monodelphis domestica LMNA; Mus musculus Lmna, Lmnb1, Lmnb2; Pan troglodytes LMNB1, LMNA; Rattus norvegicus Lmna, Lmnb1, Lmnb2; Strongylocentrotus purpuratus LOC373247; Xenopus tropicalis lmnb2

22. State transition
Reaction: PARP {active} => PARP
Takes place in: nucleus
Catalyst: Caspase6 {active} [cytoplasm] | Caspase3 {active} [cytoplasm] | Caspase7 {active} [cytoplasm]
Where:
  PARP: family of Homo sapiens PARP2, PARP4, PARP3, PARP1; Anopheles gambiae AGAP003230; Arabidopsis thaliana PARP2, PARP3; Bos taurus PARP2; Caenorhabditis elegans parp-1, parp-2; Canis lupus familiaris PARP1; Drosophila melanogaster Parp1; Gallus gallus PARP1; Macaca mulatta PARP2, PARP1; Mus musculus Parp3, Parp2, Parp1; Neurospora crassa OR74A parp; Oryza sativa Japonica Group PARP2-A; Pan troglodytes PARP3, PARP4, PARP1, PARP2; Rattus norvegicus Parp3, Parp2, Parp1

23. State transition
Reaction: Gelsolin => Gelsolin {active}
Takes place in: cytoplasm
Catalyst: Caspase3 {active}
Where:
  Gelsolin: family of Homo sapiens GSN, CAPG, SCIN; Bos taurus CAPG, GSN; Caenorhabditis elegans gsnl-1; Danio rerio scinla; Drosophila melanogaster Gel; Gallus gallus GSN; Macaca mulatta SCIN, GSN; Mus musculus Capg, Gsn, Scin; Pan troglodytes GSN, CAPG, SCIN; Rattus norvegicus Gsn, Capg, Scin

Members (31): APAF1, CAPG, CASP10, CASP3, CASP6, CASP7, CASP8, CASP9, CFLAR, CYC1, DAXX, DFFB, FADD, FAF1, FAS, FASLG, GSN, JUN, LMNA, LMNB1, LMNB2, MAP2K4, MAP3K5, MAPK10, MAPK8, MAPK9, PARP1, PARP2, PARP3, PARP4, SCIN